4--cytidine5-diphospho-2-C-methyl-D-erythritol (cpd08287) in ModelSEED biochemistry

formula C14H23N3O14P2, charge -2, mass 519.0; SMILES CC(O)(CO)[C@H](O)COP(=O)([O-])OP(=O)([O-])OC[C@H]1O[C@@H](n2ccc(N)nc2=O)[C@H](O)[C@@H]1O; InChIKey YFAUKWZNPVBCFF-XHIBXCGHSA-L

Synonyms: 4-(Cytidine 5'-diphospho)-2-C-methyl-D-erythritol; 4-(cytidine 5'-diphospho)-2-C-methyl-D-erythritol; 4-CDP-2-C-methyl-D-erythritol; 4-CDP-2-C-methyl-D-erythritol dianion; 4-diphosphocytidyl-2-C-methylerythritol; 4-diphosphocytidyl-2C-methyl-D-erythritol; 5'-O-{[({[(2R,3S)-2,3,4-trihydroxy-3-methylbutyl]oxy}phosphinato)oxy]phosphinato}cytidine; CDP-ME

KEGG C11435; MetaCyc 4-CYTIDINE-5-DIPHOSPHO-2-C; ChEBI 57823; BiGG 4c2me

Formed in:
- CTP + H+ + 2-C-methyl-D-erythritol4-phosphate <=> PPi + 4--cytidine5-diphospho-2-C-methyl-D-erythritol (rxn03907, EC 2.7.7.60)
- 4--cytidine5-diphospho-2-C-methyl-D-erythritol [outside] <=> 4--cytidine5-diphospho-2-C-methyl-D-erythritol [inside] (rxn29891)
Consumed in:
- ATP + 4--cytidine5-diphospho-2-C-methyl-D-erythritol <=> ADP + H+ + 2-phospho-4--cytidine5-diphospho-2-C-methyl-D-erythritol (rxn03908, EC 2.7.1.148)
- PPi + 4--cytidine5-diphospho-2-C-methyl-D-erythritol => ADP + CTP + 2-C-methyl-D-erythritol4-phosphate (rxn31708, EC 2.7.7.60)
- 4--cytidine5-diphospho-2-C-methyl-D-erythritol <=> CMP + H+ + 2-C-methyl-D-erythritol 3,4-cyclophosphate (rxn56515)